Pathway figure: Processing of APP
Paper: Neuronal death in Alzheimer’s disease and therapeutic opportunities. Rossen Donev, et al. J Cell Mol Med. 2009 Nov-Dec;13(11-12):4329-4348. PMC4515050, F1
Automatic matches of the figure's words to Homo sapiens gene names (unchecked): PARP2

Caption: Processing of APP. APP can be processed by different sets of enzymes: one pathway leads to amyloid plaque formation (amyloidogenic), while the other does not (non-amyloidogenic). In the non-amyloidogenic pathway, APP is cleaved first by α-secretase to yield a soluble N-terminal fragment and a C-terminal fragment integrated within the cellular membrane. The soluble protein may be involved in the enhancement of synaptogenesis, neurite outgrowth and neuronal survival, and is considered to be neuroprotective. The membrane fragment of the cleaved APP is acted upon by γ-secretase, a tetrameric complex comprised presenilins, nicastrin, Aph1 and Pen2, to yield a soluble N-terminal fragment (P3) and a membrane-bound C-terminal fragment. In the amyloidogenic pathway, APP is cleaved first by β-secretase, yielding a soluble N-terminal fragment and a membrane-bound C-terminal fragment. The membrane fragment is then cleaved by γ-secretase, yielding a membrane-bound C-terminal fragment and a soluble N-terminal fragment (Aβ). While Aβ is required for neuronal function, it can aggregate in the extracellular space of the brain to form amyloid plaques.
